Deposition of Energy leads to Increase, DNA strand breaks (part 2 of 2)

Time scale:
Data from temporal response studies suggests that DSBs likely occur within seconds to minutes of energy deposition by ionizing radiation. In a variety of biological models, the presence of DSBs has been well documented within 10 - 30 minutes of radiation exposure (Rogakou et al., 1999; Rube et al., 2008; Beels et al., 2009; Kuefner et al., 2009; Grudzenski et al., 2010; Antonelli et al., 2015; Acharya et al., 2010; Dong et al., 2015; Barazzuol et al., 2017; Sabirzhanov et al., 2020; Rombouts et al., 2013; Nübel et al., 2006; Baselet et al., 2017; Zhang et al., 2017; Gionchiglia et al., 2021); there is also evidence that DSBs may actually be present within 3 - 5 minutes of irradiation (Kleiman, 1990; Rogakou et al., 1999; Rothkamm & Lo, 2003; Rube et al., 2008; Grudzenski et al., 2010; Cencer et al., 2018). Interestingly, one study that focussed on monitoring the cells before, during and after irradiation by taking photos every 5, 10 or 15 seconds found that foci indicative of DSBs were present 25 and 40 seconds after collision of the alpha particles and protons with the cell, respectively. The number of foci were found to increase over time until plateauing at approximately 200 seconds after alpha particle exposure and 800 seconds after proton exposure (Mosconi et al., 2011).
After the 30 minute mark, DSBs have been shown to rapidly decline in number. By 24 hours post-irradiation, DSB numbers had declined substantially in systems exposed to radiation doses between 40 mGy and 80 Gy (Aufderheide et al., 1987; Baumstark-Khan et al., 2003; Rothkamm & Lo, 2003; Rube et al., 2008; Grudzenski et al., 2010; Bannik et al., 2013; Markiewicz et al., 2015; Russo et al., 2015; Antonelli et al., 2015; Dalke, 2018; Bains, 2019; Barnard, 2019; Ahmadi et al., 2021; Dong et al., 2015; Dong et al., 2014; Sabirzhanov et al., 2020; Rombouts et al., 2013; Baselet et al., 2017; Gionchiglia et al., 2021), with the sharpest decrease documented within the first 5 h (Kleiman, 1990; Sidjanin, 1993; Rogakou et al., 1999; Rube et al., 2008; Kuefner et al., 2009; Grudzenski et al., 2010; Bannik, 2013; Markiewicz et al., 2015; Shelke & Das, 2015; Cencer et al., 2018; Acharya et al., 2010; Park et al., 2022; Kim et al., 2014; Nübel et al., 2006). Interestingly, DSBs were found to be more persistent when they were induced by higher LET radiation (Aufderheide et al., 1987, Baumstark-Khan et al., 2003; Antonelli et al., 2015).

Feedback loops:
Not Identified.

Taxonomic applicability:
This KER is plausible in all life stages, sexes, and organisms with DNA. The majority of the evidence is from in vivo adult mice and human in vitro models that do not specify the sex.

References:
Agrawala, P.K. et al. (2008), "Induction and repairability of DNA damage caused by ultrasoft X-rays: Role of core events.", Int. J. Radiat. Biol., 84(12):1093–1103. doi:10.1080/09553000802478083.
Ahmadi, M. et al. (2021), “Early responses to low-dose ionizing radiation in cellular lens epithelial models”, Radiation research, Vol.197/1, Radiation Research Society, United States, https://doi.org/10.1667/RADE-20-00284.1
Ainsbury, E. A. et al. (2016), “Ionizing radiation induced cataracts: Recent biological and mechanistic developments and perspectives for future research”, Mutation research. Reviews in mutation research, Vol. 770, Elsevier B.V., Amsterdam, https://doi.org/10.1016/j.mrrev.2016.07.010
Alexander, J. L. and Orr-Weaver, T. L. (2016), “Replication fork instability and the consequences of fork collisions from replication”, Genes & Development, Vol. 30/20, Cold Spring Harbor Laboratory Press, https://doi.org/ 10.1101/gad.288142.116
Allen, C. H. et al. (2018), “Raman micro-spectroscopy analysis of human lens epithelial cells exposed to a low-dose-range of ionizing radiation”, Physics in medicine & biology, Vol. 63/2, IOP Publishing, Bristol, https://doi.org/10.1088/1361-6560/aaa176
Antonelli, A.F. et al. (2015), "Induction and Repair of DNA DSB as Revealed by H2AX Phosphorylation Foci in Human Fibroblasts Exposed to Low- and High-LET Radiation: Relationship with Early and Delayed Reproductive Cell Death", Radiat. Res. 183(4):417-31, doi:10.1667/RR13855.1.
Acharya, M. et al. (2010), “Consequences of ionizing radiation-induced damage in human neural stem cells”, Free Radical Biology and Medicine. 49(12):1846-1855, doi:10.1016/j.freeradbiomed.2010.08.021.
Asaithamby, A. et al. (2008), "Repair of HZE-Particle-Induced DNA Double-Strand Breaks in Normal Human Fibroblasts.", Radiat Res. 169(4):437–446. doi:10.1667/RR1165.1.
Aufderheide, E. et al. (1987), “Heavy ion effects on cellular DNA: Strand break induction and repair in cultured diploid lens epithelial cells”, International journal of radiation biology and related studies in physics, chemistry and medicine, Vol. 51/5, Taylor & Francis, London, https://doi.org/10.1080/09553008714551071
Bannik, K. et al. (2013), “Are mouse lens epithelial cells more sensitive to γ-irradiation than lymphocytes?”, Radiation and environmental biophysics, Vol. 52/2, Springer-Verlag, Berlin/Heidelberg, https://doi.org/10.1007/s00411-012-0451-8
Bains, S. K. et al. (2019), “Effects of ionizing radiation on telomere length and telomerase activity in cultured human lens epithelium cells”, International journal of radiation biology, Vol. 95/1, Taylor & Francis, Abingdon, https://doi.org/10.1080/09553002.2018.1466066
Barazzuol, L et al. (2017), “A coordinated DNA damage response promotes adult quiescent neural stem cell activation. PLOS Biology, 15(5). https://doi.org/10.1371/journal.pbio.2001264
Barnard, S. G. R. et al. (2018), “Dotting the eyes: mouse strain dependency of the lens epithelium to low dose radiation-induced DNA damage”, International journal of radiation biology, Vol. 94/12, Taylor & Francis, Abingdon, https://doi.org/10.1080/09553002.2018.1532609
Barnard, S. G. R. et al. (2019), “Inverse dose-rate effect of ionising radiation on residual 53BP1 foci in the eye lens”, Scientific Reports, Vol. 9/1, Nature Publishing Group, England, https://doi.org/10.1038/s41598-019-46893-3
Barnard, S. G. R. et al. (2022), “Radiation-induced DNA damage and repair in lens epithelial cells of both Ptch1 (+/-) and Ercc2 (+/-) mutated mice”, Radiation Research, Vol. 197/1, Radiation Research Society, United States, https://doi.org/10.1667/RADE-20-00264.1
Baselet, B. et al. (2019), “Pathological effects of ionizing radiation: endothelial activation and dysfunction”, Cellular and molecular life sciences, Vol. 76/4, Springer Nature, https://doi.org/10.1007/s00018-018-2956-z
Baselet, B. et al. (2017), “Functional Gene Analysis Reveals Cell Cycle Changes and Inflammation in Endothelial Cells Irradiated with a Single X-ray Dose”, Frontiers in pharmacology, Vol. 8, Frontiers, https://doi.org/10.3389/fphar.2017.00213
Baumstark-Khan, C., J. Heilmann, and H. Rink (2003), ‘Induction and repair of DNA strand breaks in bovine lens epithelial cells after high LET irradiation”, Advances in space research, Vol. 31/6, Elsevier Ltd, England, https://doi.org/10.1016/S0273-1177(03)00095-4
Beels, L. et al. (2009), "g-H2AX Foci as a Biomarker for Patient X-Ray Exposure in Pediatric Cardiac Catheterization", Are We Underestimating Radiation Risks?":1903–1909. doi:10.1161/CIRCULATIONAHA.109.880385.
Belli M, Cherunbini R, Vecchia MD, Dini V, Moschini G, Signoretti C, Simon G, Tabocchini MA, Tiveron P. 2000. DNA DSB induction and rejoining in V79 cells irradiated with light ions: a constant field gel electrophoresis study. Int J Radiat Biol. 76(8):1095-1104.
Brooks, A.L., D.G. Hoel & R.J. Preston (2016), "The role of dose rate in radiation cancer risk: evaluating the effect of dose rate at the molecular, cellular and tissue levels using key events in critical pathways following exposure to low LET radiation.", Int. J. Radiat. Biol. 92(8):405–426. doi:10.1080/09553002.2016.1186301.
Bucolo, C. et al. (1994), “The effect of ganglioside on oxidation-induced permeability changes in lens and in epithelial cells of lens and retina”, Experimental eye research, Vol. 58/6, Elsevier Ltd, London, https://doi.org/10.1006/exer.1994.1067
Cabrera et al. (2011), “Antioxidants and the integrity of ocular tissues”, in Veterinary medicine international, SAGE-Hindawi Access to Research, United States. DOI: 10.4061/2011/905153
Cadet, J. et al. (2012), “Oxidatively generated complex DNA damage: tandem and clustered lesions”, Cancer letters, Vol. 327/1, Elsevier Ireland Ltd, Ireland. https://doi.org/10.1016/j.canlet.2012.04.005
Cannan, W.J. & D.S. Pederson (2016), "Mechanisms and Consequences of Double-Strand DNA Break Formation in Chromatin.", J. Cell Physiol. 231(1):3–14. doi:10.1002/jcp.25048.
Cencer, C. S. et al. (2018), “PARP-1/PAR activity in cultured human lens epithelial cells exposed to two levels of UVB light”, Photochemistry and photobiology, Vol. 94/1, Wiley, Hoboken, https://doi.org/10.1111/php.12814
Chadwick, K.H., (2017), Towards a new dose and dose-rate effectiveness factor (DDREF)? Some comments., J Radiol Prot., 37:422-433. doi: 10.1088/1361-6498/aa6722.
Charlton, D.E., H. Nikjoo & J.L. Humm (1989), "Calculation of initial yields of single- and double-strand breaks in cell nuclei from electrons, protons and alpha particles.", Int. J. Rad. Biol., 53(3):353-365, DOI: 10.1080/09553008814552501
Christensen, D.M. (2014), "Management of Ionizing Radiation Injuries and Illnesses, Part 3: Radiobiology and Health Effects of Ionizing Radiation.", 114(7):556–565. doi:10.7556/jaoa.2014.109.
Citrin, D.E. & J.B. Mitchel (2014), "Public Access NIH Public Access.", 71(2):233–236. doi:10.1038/mp.2011.182.doi.
Dalke, C. et al. (2018), “Lifetime study in mice after acute low-dose ionizing radiation: a multifactorial study with special focus on cataract risk”, Radiation and environmental biophysics, Vol. 57/2, Springer Berlin Heidelberg, Berling/Heidelberg, https://doi.org/10.1007/s00411-017-0728-z
Day, T.K. et al. (2007), "Adaptive Response for Chromosomal Inversions in pKZ1 Mouse Prostate Induced by Low Doses of X Radiation Delivered after a High Dose.", Radiat Res. 167(6):682–692. doi:10.1667/rr0764.1.
De Angelis, P. M. et al. (2006), “Cellular response to 5-fluorouracil (5-FU) in 5-FU-resistant colon cancer cell lines during treatment and recovery”, Molecular Cancer, Vol. 5/20, BioMed Central, https://doi.org/10.1186/1476-4598-5-20
DeGraff, W. G. et al. (1992), “Nitroxide-mediated protection against X-ray- and neocarzinostatin-induced DNA damage”, Free Radical Biology and Medicine, Vol. 13/5, Elsevier, https://doi.org/10.1016/0891-5849(92)90142-4
Desouky, O., N. Ding & G. Zhou (2015), "ScienceDirect Targeted and non-targeted effects of ionizing radiation.", J. Radiat. Res. Appl. Sci. 8(2):247–254. doi:10.1016/j.jrras.2015.03.003.
Dong et al. (2015), “Relationship between irradiation-induced neuro-inflammatory environments and impaired cognitive function in the developing brain of Mice. International Journal of Radiation Biology, 91(3):224–239. https://doi.org/10.3109/09553002.2014.988895
Dong, X. et al. (2014), “NEMO modulates radiation-induced endothelial senescence of human umbilical veins through NF-κB signal pathway”, Radiation Research, Vol. 183/1, BioOne, https://doi.org/10.1667/RR13682.1
Dubrova, Y.E. & M.A. Plumb (2002), "Ionising radiation and mutation induction at mouse minisatellite loci The story of the two generations", Mutat. Res. 499(2):143–150.
EPRI (2014), Epidemiology and mechanistic effects of radiation on the lens of the eye: Review and scientific appraisal of the literature, EPRI, California
Falk, M., E. Lukášová & S. Kozubek (2008), "Chromatin structure influences the sensitivity of DNA to γ-radiation.", Biochim. Biophys. Acta. - Mol. Cell. Res. 1783(12):2398–2414. doi:10.1016/j.bbamcr.2008.07.010.
Feinendegen, L.E. (2005), "UKRC 2004 debate Evidence for beneficial low level radiation effects and radiation hormesis. Radiology.", 78:3–7. doi:10.1259/bjr/63353075.
Feinendegen, L.E., M. Pollycove & R.D. Neumann (2007), "Whole-body responses to low-level radiation exposure: New concepts in mammalian radiobiology.", Exp. Hematol. 35(4 SUPPL.):37–46. doi:10.1016/j.exphem.2007.01.011.
Flegal, M. et al. (2015), "Measuring DNA Damage and Repair in Mouse Splenocytes After Chronic In Vivo Exposure to Very Low Doses of Beta- and γ-Radiation.", (July):1–9. doi:10.3791/52912.
Foray, N., M. Bourguignon and N. Hamada (2016), “Individual response to ionizing radiation”, Mutation research. Reviews in mutation research, Vol. 770, Elsevier B.V., Amsterdam, https://doi.org/10.1016/j.mrrev.2016.09.001
Franken NAP, Hovingh S, Cate RT, Krawczyk P, Stap J, Hoebe R, Aten J, Barendsen GW. 2012. Relative biological effectiveness of high linear energy transfer alpha-particles for the induction of DNA-double-strand breaks, chromosome aberrations and reproductive cell death in SW-1573 lung tumour cells. Oncol reports. 27:769-774.
Frankenberg D, Brede HJ, Schrewe UJ, Steinmetz C, Frankenberg-Scwager M, Kasten G, Pralle E. 1999. Induction of DNA Double-Strand Breaks by 1H and 4He Ions in Primary Human Skin Fibroblasts in the LET range of 8 to 124 keV/µm. Radiat Res. 151:540-549.
Geisel, D. et al. (2012), “DNA double-strand breaks as potential indicators for the biological effects of ionising radiation exposure from cardiac CT and conventional coronary angiography: a randomised, controlled study”, European Radiology, Vol. 22/8, Springer Nature, https://doi.org/10.1007/s00330-012-2426-1
Gionchiglia, N. et al. (2021), “Association of Caspase 3 Activation and H2AX γ Phosphorylation in the Aging Brain: Studies on Untreated and Irradiated Mice,” Biomedicines. 9(9):1166. doi: 10.3390/biomedicines9091166.
Goodhead, D.T. (2006), "Energy deposition stochastics and track structure: What about the target?", Radiat. Prot. Dosimetry. 122(1–4):3–15. doi:10.1093/rpd/ncl498.
Grudzenski, S. et al. (2010), "Inducible response required for repair of low-dose radiation damage in human fibroblasts.", Proc. Natl. Acad. Sci. USA. 107(32): 14205-14210, doi:10.1073/pnas.1002213107.
Hada, M. & A.G. Georgakilas (2008), "Formation of Clustered DNA Damage after High-LET Irradiation: A Review.", J. Radiat. Res., 49(3):203–210. doi:10.1269/jrr.07123.
Hamada, N. et al. (2006), “Histone H2AX phosphorylation in normal human cells irradiated with focused ultrasoft X rays: evidence for chromatin movement during repair”, Radiation Research, Vol. 166/1, Radiation Research Society, United States, https://doi.org/10.1667/RR3577.1
Hamada, N. (2014), “What are the intracellular targets and intratissue target cells for radiation effects?”, Radiation research, Vol. 181/1, The Radiation Research Society, Lawrence, https://doi.org/10.1667/RR13505.1
Hamada, N. and T. Sato (2016), “Cataractogenesis following high-LET radiation exposure”, Mutation Research. Reviews in mutation research, Vol. 770, Elsevier B.V., Amsterdam, https://doi.org/10.1016/j.mrrev.2016.08.005
Hamada, N. (2017a), “Ionizing radiation sensitivity of the ocular lens and its dose rate dependence”, International journal of radiation biology, Vol. 93/10, Taylor & Francis, Abingdon, https://doi.org/10.1080/09553002.2016.1266407
Hamada, N. (2017b), “Ionizing radiation response of primary normal human lens epithelial cells”, PloS ONE, Vol. 12/7, Public Library Science, San Francisco, https://doi.org/10.1371/journal.pone.0181530
Havas, M. (2017), “When theory and observation collide: Can non-ionizing radiation cause cancer?”, Environmental pollution, Vol. 221, Elsevier Ltd, England. https://doi.org/10.1016/j.envpol.2016.10.018
Hightower, K. R. (1995), “The role of the lens epithelium in development of UV cataract”, Current eye research, Vol. 14/1, Informal UK Ltd, Philadelphia, https://doi.org/10.3109/02713689508999916
Iliakis, G., T. Murmann & A. Soni (2015), "Alternative end-joining repair pathways are the ultimate backup for abrogated classical non-homologous end-joining and homologous recombination repair: Implications for the formation of chromosome translocations.", Mutat. Res. - Genet. Toxicol. Environ. Mutagen. 793:166–175. doi:10.1016/j.mrgentox.2015.07.001.
Joiner, M. (2009), "Basic Clinical Radiobiology", Edited by. [1] P.J. Sadler, Next-Generation Met Anticancer Complexes Multitargeting via Redox Modul Inorg Chem 52 21.:375. doi:10.1201/b13224.
Jorge, S.-G. et al. (2012), "Evidence of DNA double strand breaks formation in Escherichia coli bacteria exposed to alpha particles of different LET assessed by the SOS response.", Appl. Radiat. Isot. 71(SUPPL.):66–70. doi:10.1016/j.apradiso.2012.05.007.
Kadhim, M.A., M.A. Hill & S.R. Moore, (2006), "Genomic instability and the role of radiation quality.", Radiat. Prot. Dosimetry. 122(1–4):221–227. doi:10.1093/rpd/ncl445.
Khanna, K.K. & S.P. Jackson (2001), "DNA double-strand breaks: signaling, repair and the cancer connection.", Nature Genetics. 27(3):247-54. doi:10.1038/85798.
Kim, K. S. et al. (2014), “Characterization of DNA damage-induced cellular senescence by ionizing radiation in endothelial cells”, International Journal of Radiation Biology, Vol. 90/1, Informa, London, https://doi.org/10.3109/09553002.2014.859763
Kim, J. N. and B. M. Lee (2007), “Risk factors, health risks, and risk management for aircraft personnel and frequent flyers”, Journal of toxicology and environmental health. Part B, Critical reviews, Vol. 10/3, Taylor & Francis Group, Philadelphia, https://doi.org/10.1080/10937400600882103
Kleiman, N. J., R. Wang and A. Spector (1990), “Ultraviolet light induced DNA damage and repair in bovine lens epithelial cells”, Current eye research, Vol. 9/12, Informa UK Ltd, Oxford, https://doi.org/10.3109/02713689009003475
Kuefner, M.A. et al. (2009), "DNA Double-Strand Breaks and Their Repair in Blood Lymphocytes of Patients Undergoing Angiographic Procedures.", Investigative radiology. 44(8):440-6. doi:10.1097/RLI.0b013e3181a654a5.
Kuefner, M.A. et al. (2015), "Chemoprevention of Radiation-Induced DNA Double-Strand Breaks with Antioxidants.", Curr Radiol Rep (2015) 3: 81. https://doi.org/10.1007/s40134-014-0081-9
Kuhne, M., G. Urban & M. Lo, (2005), "DNA Double-Strand Break Misrejoining after Exposure of Primary Human Fibroblasts to CK Characteristic X Rays, 29 kVp X Rays and Co γ-Rays.", Radiation Research. 164(5):669-676. doi:10.1667/RR3461.1.
de Lara, C.M. et al. (2001), "Dependence of the Yield of DNA Double-Strand Breaks in Chinese Hamster V79-4 Cells on the Photon Energy of Ultrasoft X Rays.", Radiation Research. 155(3):440-8. doi:10.1667/0033-7587(2001)155[0440:DOTYOD]2.0.CO;2.
Liao, J. et al. (2011), “Anti-UVC irradiation and metal chelation properties of 6-benzoyl-5,7-dihydroxy-4-phenyl-chromen-2-one: An implications for anti-cataract agent”, International journal of molecular sciences, Vol. 12/10, MDPI, Basel. https://doi.org/10.3390/ijms12107059
Lipman, R. M., B. J. Tripathi, R. C. Tripathi (1998), “Cataracts induced by microwave and ionizing radiation”, Survey of ophthalmology, Vol. 33/3, Elsevier Inc, United States, https://doi.org/10.1016/0039-6257(88)90088-4
Lomax, M.E., L.K. Folkes & P.O. Neill (2013). "Biological Consequences of Radiation-induced DNA Damage: Relevance to Radiotherapy", Statement of Search Strategies Used and Sources of Information Why Radiation Damage is More Effective than Endogenous Damage at Killing Cells Ionising Radiation-induced Do. 25:578–585. doi:10.1016/j.clon.2013.06.007.
Long, A. C., C. M. H. Colitz, and J. A. Bomser (2001), “Apoptotic and necrotic mechanisms of stress-induced human lens epithelial cell death”, Experimental biology and medicine, SAGE Publications, London, https://doi.org/10.1177/153537020422901012
Lorat, Y. et al. (2015), "Nanoscale analysis of clustered DNA damage after high-LET irradiation by quantitative electron microscopy – The heavy burden to repair.", DNA Repair (Amst). 28:93–106. doi:10.1016/j.dnarep.2015.01.007.
Maier, P. et al. (2016), "Cellular Pathways in Response to Ionizing Radiation and Their Targetability for Tumor Radiosensitization.", Int. J. Mol. Sci., 14;17(1), pii:E102, doi:10.3390/ijms17010102.
Markiewicz, E. et al. (2015), “Nonlinear ionizing radiation-induced changes in eye lens cell proliferation, cyclin D1 expression and lens shape”, Open biology, Vol. 5/4, Royal society, London, https://doi.org/10.1098/rsob.150011
Milligan, J. R. et al. (1995), « DNA repair by thiols in air shows two radicals make a double-strand break”, Radiation Research, Vol 143/3, pp. 273-280
Moore, S., F.K.T. Stanley & A.A. Goodarzi (2014), "The repair of environmentally relevant DNA double strand breaks caused by high linear energy transfer irradiation – No simple task.", DNA repair (Amst), 17:64–73. doi: 10.1016/j.dnarep.2014.01.014.
Mosconi, M., U. Giesen & F. Langner (2011), "53BP1 and MDC1 foci formation in HT-1080 cells for low- and high-LET microbeam irradiations.", Radiat. Envrion. Biophys. 50(3):345–352. doi:10.1007/s00411-011-0366-9.
Nagane, M. et al. (2021), “DNA damage response in vascular endothelial senescence: Implication for radiation-induced cardiovascular disease”, Journal of Radiation Research, Vol. 62/4, https://doi.org/10.1093/jrr/rrab032
Nenoi, M., B. Wang & G. Vares (2015), "In vivo radioadaptive response: A review of studies relevant to radiation-induced cancer risk.", Hum. Exp. Toxicol. 34(3):272–283. doi:10.1177/0960327114537537.
Nikitaki, Z. et al. (2016), "Measurement of complex DNA damage induction and repair in human cellular systems after exposure to ionizing radiations of varying linear energy transfer (LET).", Free Radiac. Res. 50(sup1):S64-S78, doi:10.1080/10715762.2016.1232484.
Nikjoo, H. et al. (2001), "Computational approach for determining the spectrum of DNA damage induced by ionizing radiation.", Radiat. Res. 156(5 Pt 2):577–83.
Nübel, T. et al. (2006), “Lovastatin protects human endothelial cells from killing by ionizing radiation without impairing induction and repair of DNA double-strand breaks”, Clinical Cancer Research, Vol. 12/3, American Association for Cancer Research, https://doi.org/10.1158/1078-0432.CCR-05-1903
Ojima, M., N. Ban, and M. Kai (2008), “DNA double-strand breaks induced by very low X-ray doses are largely due to bystander effects”, Radiation Research, Vol. 170/3, Radiation Research Society, United States, https://doi.org/10.1667/RR1255.1
Okayasu, R. (2012a), "Repair of DNA damage induced by accelerated heavy ions-A mini review.", Int. J. Cancer. 130(5):991–1000. doi:10.1002/ijc.26445.
Okayasu, R. (2012b), "Heavy ions — a mini review.", 1000:991–1000. doi:10.1002/ijc.26445.
Park, J. W. et al. (2022), “Metformin alleviates ionizing radiation-induced senescence by restoring BARD1-mediated DNA repair in human aortic endothelial cells”, Experimental Gerontology, Vol. 160, Elsevier, Amsterdam, https://doi.org/10.1016/j.exger.2022.111706
Parris, C.N. et al. (2015), "Enhanced γ-H2AX DNA damage foci detection using multimagnification and extended depth of field in imaging flow cytometry.", Cytom. Part A. 87(8):717–723. doi:10.1002/cyto.a.22697.
Radulescu I., K. Elmroth & B. Stenerlöw (2006), "Chromatin Organization Contributes to Non-randomly Distributed Double-Strand Breaks after Exposure to High-LET Radiation.", Radiat. Res. 161(1):1–8. doi:10.1667/rr3094.
Rastogi, R. P. et al. (2010), “Molecular mechanisms of ultraviolet radiation-induced DNA damage and repair”, Journal of nucleic acids, Hindawi Ltd, United States. https://doi.org/10.4061/2010/592980
Reddy, V. N. et al. (1998), “The effect of aqueous humor ascorbate on ultraviolet-B-induced DNA damage in lens epithelium”, Investigative ophthalmology & visual science, Vol. 39/2, Arvo, pp. 344-350
Rogakou, E.P. et al. (1999), "Megabase Chromatin Domains Involved in DNA Double-Strand Breaks In Vivo.", J. Cell Biol, 146(5):905-16. doi: 10.1083/jcb.146.5.905.
Rogers, C. S. et al. (2004), “The effects of sub-solar levels of UV-A and UV-B on rabbit corneal and lens epithelial cells”, Experimental eye research, Vol. 78/5, Elsevier Ltd, London, https://doi.org/10.1016/j.exer.2003.12.011
Rombouts, C. et al. (2013), “Differential response to acute low dose radiation in primary and immortalized endothelial cells”, International Journal of Radiation Biology, Vol. 89/10, Informa, London, https://doi.org/10.3109/09553002.2013.806831
Rothkamm, K. et al. (2015), "Review DNA Damage Foci: Meaning and Significance.", Environ. Mol. Mutagen., 56(6):491-504, doi: 10.1002/em.21944.
Rothkamm, K. & M. Lo (2003), "Evidence for a lack of DNA double-strand break repair in human cells exposed to very low x-ray doses.", PNAS, 100(9):5057-62. doi:10.1073/pnas.0830918100.
Rübe, C.E. et al. (2008), "Cancer Therapy: Preclinical DNA Double-Strand Break Repair of Blood Lymphocytes and Normal Tissues Analysed in a Preclinical Mouse Model: Implications for Radiosensitivity Testing.", Clin. Cancer Res., 14(20):6546–6556. doi:10.1158/1078-0432.CCR-07-5147.
Russo, A. et al. (2015), "Review Article Genomic Instability: Crossing Pathways at the Origin of Structural and Numerical Chromosome Changes.", Envrion. Mol. Mutagen. 56(7):563-580. doi:10.1002/em.
Rydberg B, Heilbronn L, Holley WR, Lobrich M, Zeitlin C et al. 2002. Spatial Distribution and Yield of DNA Double-Strand Breaks Induced by 3-7 MeV Helium Ions in Human Fibroblasts. Radiat Res. 158(1):32-42.
Sabirzhanov, et al. (2020), “Irradiation-Induced Upregulation of miR-711 Inhibits DNA Repair and Promotes Neurodegeneration Pathways.”, Int J Mol Sci. 21(15):5239. doi: 10.3390/ijms21155239.
Sage, E. & N. Shikazono (2017), "Free Radical Biology and Medicine Radiation-induced clustered DNA lesions: Repair and mutagenesis.", Free Radic. Biol. Med. 107(December 2016):125–135. doi:10.1016/j.freeradbiomed.2016.12.008.
Sasaki, H. et al. (1998), “TEMPOL protects against lens DNA strand breaks and cataract in the x-rayed rabbit”, Investigative ophthalmology & visual sciences, Vol. 39/3, Arvo, Rockville, pp. 544-552
Schmal, Z. et al. (2019), “DNA damage accumulation during fractionated low-dose radiation compromises hippocampal neurogenesis”, Radiotherapy and Oncology. 137:45-54. doi:10.1016/j.radonc.2019.04.021.
Sears, C. R. and J. J. Turchi (2012), “Complex cisplatin-double strand break (DSB) lesions directly impair cellular non-homologous end-joining (NHEJ) independent of downstream damage response (DDR) pathways”, Journal of biological chemistry, Vol 287/29, The American Society for Biochemistry and Molecular Biology, Inc, USA, https://doi.org/ 10.1074/jbc.M112.344911
Shah, D.J., R.K. Sachs & D.J. Wilson (2012), "Radiation-induced cancer: A modern view." Br. J. Radiol. 85(1020):1166–1173. doi:10.1259/bjr/25026140.
Shelke, S. & B. Das (2015), "Dose response and adaptive response of non- homologous end joining repair genes and proteins in resting human peripheral blood mononuclear cells exposed to γ radiation.", (December 2014):365–379. doi:10.1093/mutage/geu081.
Sidjanin, D., S. Zigman and J. Reddan (1993), “DNA damage and repair in rabbitlens epithelial cells following UVA radiation”, Current eye research, Vol. 12/9, Informa UK Ltd, Oxford, https://doi.org/10.3109/02713689309020382
Smith, J. et al. (2003), "Impact of DNA ligase IV on the delity of end joining in human cells.", Nucleic Acids Research. 31(8):2157-2167.doi:10.1093/nar/gkg317.
Smith, T.A. et al. (2017), "Radioprotective agents to prevent cellular damage due to ionizing radiation." Journal of Translational Medicine.15(1).doi:10.1186/s12967-017-1338-x.
Stewart, F. A. et al. (2012), “ICRP publication 118: ICRP statement on tissue reactions and early and late effects of radiation in normal tissues and organs – threshold doses for tissue reactions in a radiation protection context”, Annals of the ICRP, Vol, 41/1-2, Elsevier Ltd, London, https://doi.org/10.1016/j.icrp.2012.02.001
Sudprasert, W., P. Navasumrit & M. Ruchirawat (2006), "Effects of low-dose γ radiation on DNA damage, chromosomal aberration and expression of repair genes in human blood cells.", Int. J. Hyg. Envrion. Health, 209:503–511. doi:10.1016/j.ijheh.2006.06.004.
Sutherland, B.M. et al. (2000), "Clustered DNA damages induced in isolated DNA and in human cells by low doses of ionizing radiation.", J. of Rad. Res. 43 Suppl(S):S149-52. doi: 10.1269/jrr.43.S149
Sylvester, C. B. et al. (2018), “Radiation-Induced Cardiovascular Disease: Mechanisms and Importance of Linear Energy Transfer”, Frontiers in cardiovascular medicine, Vol. 5, Frontiers, https://doi.org/10.3389/fcvm.2018.00005
Terato, H. & H. Ide (2005), "Clustered DNA damage induced by heavy ion particles.", Biol. Sci. Sp. 18(4):206–215. doi:10.2187/bss.18.206.
Ungvari, Z. et al. (2013), “Ionizing radiation promotes the acquisition of a senescence-associated secretory phenotype and impairs angiogenic capacity in cerebromicrovascular endothelial cells: role of increased DNA damage and decreased DNA repair capacity in microvascular radiosensitivity”, The journals of gerontology. Series A, Biological sciences and medical sciences, Vol. 68/12, Oxford University Press, Oxford, https://doi.org/10.1093/gerona/glt057
Valentin, J.D.J (1998), "Chapter 1. Ann ICRP.", 28(4):5–7. doi:10.1016/S0146-6453(00)00002-6. http://www.ncbi.nlm.nih.gov/pubmed/10882804.
Venkatesh, P. et al. (2016), "Effect of chromatin structure on the extent and distribution of DNA double strand breaks produced by ionizing radiation; comparative study of hESC and differentiated cells lines.", Int J. Mol. Sci. 17(1). doi:10.3390/ijms17010058.
Wang, et al. (2021), “Ionizing Radiation-Induced Brain Cell Aging and the Potential Underlying Molecular Mechanisms.”, Cells. 10(12):3570. doi: 10.3390/cells10123570
Ward, J. F. (1988), "DNA Damage Produced by Ionizing Radiation in Mammalian Cells: Identities, Mechanisms of Formation, and Reparability.", Prog. Nucleic Acid Res. Mol. Biol. 35(C):95–125. doi:10.1016/S0079-6603(08)60611-X.
Wolf, N. et al. (2008), “Radiation cataracts: Mechanisms involved in their long delayed occurrence but then rapid progression”, Molecular vision, Vol. 14/34-35, Molecular Vision, Atlanta, pp. 274-285
Wu, L.J. et al. (1999), "Targeted cytoplasmic irradiation with alpha particles induces mutations in mammalian cells.", Proc. Natl. Acad. Sci. 96(9):4959–4964. doi:10.1073/pnas.96.9.4959.
Yamaguchi, H. et al. (2005), "Estimation of Yields of OH Radicals in Water Irradiated by Ionizing Radiation.", J. of Rad. Res. 46(3):333-41. doi: 10.1269/jrr.46.333.
Zhang, L. et al. (2017), “The inhibitory effect of minocycline on radiation-induced neuronal apoptosis via AMPKα1 signaling-mediated autophagy.”, Sci Rep.7(1):16373. doi: 10.1038/s41598-017-16693-8.